TPP - Desulfovibrionales
Desulfovibrionales, RegPrecise 3

Biological process: Thiamine biosynthesis
Effector: Thiamine pyrophosphate
Regulator family: RF00059
Regulator type: RNA regulatory element
Genomes: Desulfovibrio desulfuricans G20 (5 genes); Desulfovibrio vulgaris Hildenborough (5 genes); Desulfovibrio vulgaris str. Miyazaki F (5 genes); Desulfovibrio piger ATCC 29098 (2 genes); Desulfohalobium retbaense DSM 5692 (9 genes); Desulfovibrio desulfuricans subsp. desulfuricans str. ATCC 27774 (5 genes); Desulfomicrobium baculatum DSM 4028 (11 genes); Desulfovibrio salexigens DSM 2638 (5 genes)

Regulated gene orthologs, most conserved first:
- thiS (Sulfur carrier protein ThiS): 8 of 8 genomes (Dde_1554, DVU2095, DvMF_0801, DESPIG_02760, Dret_0726, Ddes_2165, Dbac_0777, Desal_2647)
- thiG (Thiazole synthase): 7 of 8 genomes (Dde_1555, DVU2094, DvMF_0800, Dret_0727, Ddes_2166, Dbac_0776, Desal_2648)
- thiH (2-iminoacetate synthase (EC 1.3.99.n2)): 7 of 8 genomes (Dde_1556, DVU2093, DvMF_0799, Dret_0728, Ddes_2167, Dbac_0775, Desal_2649)
- thiF (Sulfur carrier protein adenylyltransferase ThiF): 7 of 8 genomes (Dde_1557, DVU2092, DvMF_0798, Dret_0729, Ddes_2168, Dbac_0774, Desal_2650)
- thiE (Thiamin-phosphate pyrophosphorylase (EC 2.5.1.3)): 6 of 8 genomes (Dde_1558, DVU2091, DvMF_0797, Dret_0730, Dbac_0773, Desal_2651)
- thiC (Phosphomethylpyrimidine synthase): 2 of 8 genomes (DESPIG_01371, Ddes_0628)
- thiD (Phosphomethylpyrimidine kinase (EC 2.7.4.7)): 2 of 8 genomes (Dret_2294, Dbac_0928)
- thiZ (Hydroxymethylpyrimidine ABC transporter, ATPase component): 2 of 8 genomes (Dret_2295, Dbac_0927)
- thiX (Hydroxymethylpyrimidine ABC transporter, transmembrane component): 2 of 8 genomes (Dret_2296, Dbac_0926)
- thiY (Hydroxymethylpyrimidine ABC transporter, substrate-binding component): 2 of 8 genomes (Dret_2297, Dbac_0925)
- thiM (Hydroxyethylthiazole kinase (EC 2.7.1.50)): 1 of 8 genomes (Dbac_0930)
- thiE1 (Thiamin-phosphate pyrophosphorylase (EC 2.5.1.3)): 1 of 8 genomes (Dbac_0929)
